MNXR134474: R_R04787_c

Reaction: all-trans-phytofluene (MNXM1364456) = all-trans-zeta-carotene (MNXM726184)
Not balanced or not checked.
EC numbers: 1.14.99.-

The same reaction in each source database:
- ModelSEED rxn03276 (R_R04787_c): Phytofluene = 2 H+ + zeta-Carotene
